A human gene variant entry

Variations:
* mutations; OmimVar: 600465

Networks:
* IgSF CAM signaling (nt06546)

Diseases:
* Autosomal recessive intellectual developmental disorder (H00768)

This variant is ANK3 mutation.
KEGG variant 288v1, Homo sapiens
Type: Loss of function
Gene: ANK3  ankyrin-3 isoform 1

References:
* Iqbal Z et al. Homozygous and heterozygous disruptions of ANK3: at the crossroads of neurodevelopmental and psychiatric disorders. Hum Mol Genet 22:1960-70 (2013) doi:10.1093/hmg/ddt043
